microRNA: hsa-miR-3689f
Species: Homo sapiens
Database: miRTarBase
Content: experimentally tested microRNA to target interactions; genes are those of the organism named

Weak evidence from HITS-CLIP, PMID 19536157 (5):
HACD4, TPCN2, COL19A1, CSTF2T, FSTL1

Weak evidence from HITS-CLIP, PMID 23313552 (2):
CLIP1, RPF2

Weak evidence from HITS-CLIP, PMID 23824327 (2):
- SCUBE3 (signal peptide, CUB domain and EGF like domain containing 3)
- ZNF587B (zinc finger protein 587B)

Weak evidence from HITS-CLIP, PMID 24906430 (4):
CLIC6, GIMAP1, HPS3, ONECUT3

Weak evidence from HITS-CLIP, PMID 27418678 (2):
- SIGMAR1 (sigma receptor chaperone 1)
- HYCC2 (hyccin PI4KA lipid kinase complex subunit 2)

Weak evidence from PAR-CLIP, PMID 20371350 (4):
KIAA0232, PIGA, ZBED3, ZNF181

Weak evidence from PAR-CLIP, PMID 21572407 (6):
CSRNP3, LPGAT1, MED4, PGM3, SLC39A7, ZNF264

Weak evidence from PAR-CLIP, PMID 22012620 (5):
- EFNB2 (ephrin B2)
- HNRNPA1 (heterogeneous nuclear ribonucleoprotein A1)
- INVS (inversin)
- SLC7A7 (solute carrier family 7 member 7)
- SMOC1 (SPARC related modular calcium binding 1)

Weak evidence from PAR-CLIP, PMID 22100165 (3):
- SDC3 (syndecan 3)
- TRIM5 (tripartite motif containing 5)
- THRB (thyroid hormone receptor beta)

Weak evidence from PAR-CLIP, PMID 22291592 (1):
- FAM76A (family with sequence similarity 76 member A)

Weak evidence from PAR-CLIP, PMID 23446348 (5):
PIK3CG SGMS2 BCL2L13 KBTBD8 HDGF

Weak evidence from PAR-CLIP, PMID 23592263 (5):
LNPEP, MDM4, MYCBP, TNFAIP1, ZBTB39

Weak evidence from PAR-CLIP, PMID 24398324 (2):
- OVOL1 (ovo like transcriptional repressor 1)
- RAB25 (RAB25, member RAS oncogene family)

Weak evidence from PAR-CLIP, PMID 26701625 (3):
CELF1, DNAJB14, EIF2S3
